Curated chemical-gene interactions, Comparative Toxicogenomics Database
Organism: Homo sapiens

The compound results in decreased activity of protein:
- ACHE (PMID 8292740)

The compound results in increased expression of mRNA:
- HMOX1 (PMID 31755747)

Compound: trichloroacetaldehyde (MeSH C021100)
